Organism: Homo sapiens

Regulation collected from pathway and interaction resources:
ATM (Serine-protein kinase ATM) acts on [this gene product] [SPIKE; PMID 17525332]
AR (Androgen receptor) regulates transcription of [this gene product] [HTRIdb; PMID 20610535]
E2F4 (Transcription factor E2F4) regulates transcription of [this gene product] [HTRIdb; PMID 17531812]

Intercellular roles and location: intracellular

Target: LRRC42
Identifier: Q9Y546
Protein name: Leucine-rich repeat-containing protein 42